Rap guanine nucleotide exchange factor 4 (gene RAPGEF4, UniProt Q8WZA2, HMDBP02943, locus 2q31-q32); also called EPAC 2, Exchange factor directly activated by cAMP 2, Exchange protein directly activated by cAMP 2, cAMP-GEFII, cAMP-regulated guanine nucleotide exchange factor II

Organism: Homo sapiens
Location: Cytoplasm; Peripheral membrane protein; Membrane
General function: Involved in cAMP-dependent protein kinase regulator activity
Specific function: Guanine nucleotide exchange factor (GEF) for RAP1A, RAP1B and RAP2A small GTPases that is activated by binding cAMP. Seems not to activate RAB3A. Involved in cAMP-dependent, PKA- independent exocytosis through interaction with RIMS2
Domains: RA (PF00788), cNMP_binding (PF00027), RasGEF (PF00617), RasGEF_N (PF00618), DEP (PF00610)

Associated metabolites
Cyclic AMP; Guanosine triphosphate; Guanosine diphosphate; Guanosine monophosphate

Gene Ontology
Component: macromolecular complex; protein complex; cell part; intracellular; camp-dependent protein kinase complex
Function: enzyme regulator activity; kinase regulator activity; protein kinase regulator activity; camp-dependent protein kinase regulator activity; nucleoside-triphosphatase regulator activity; gtpase regulator activity; guanyl-nucleotide exchange factor activity
Process: regulation of protein modification process; regulation of protein amino acid phosphorylation; regulation of cellular metabolic process; intracellular signal transduction; regulation of cellular protein metabolic process; small gtpase mediated signal transduction; regulation of cell communication; regulation of signal transduction; regulation of small gtpase mediated signal transduction; signal transduction; regulation of cellular process; intracellular signaling pathway; signaling; signaling pathway; regulation of metabolic process; regulation of biological process; biological regulation

References
PMID 14702039, PMID 15489334, PMID 9856955, PMID 10777494, PMID 11707077